Organism: Homo sapiens

Steps in order:

Reaction 1: glycine + succinyl-CoA + H+ → CO2 + 5-amino-levulinate + coenzyme A
H+ + succinyl-CoA + gly → coenzyme A + CO2 + 5-amino-levulinate
Takes place in: cytosol
Catalysed by: 5 aminolevulinic acid synthase erythroid specific mitochondrial precursor | ALAS-E (ALAS2) [mitochondrion] | ALAS-H (ALAS1) [mitochondrion] (EC 2.3.1.37)
Where:
  gly = glycine
Leads to: step 2

Reaction 2: 2 5-amino-levulinate → porphobilinogen + 2 H2O + H+
2 5-amino-levulinate → porphobilinogen + H+ + 2 H2O
Takes place in: cytosol
Catalysed by: ALADH (EC 4.2.1.24)
Leads to: step 3

Reaction 3: 4 porphobilinogen + H2O → 4 ammonia + hydroxymethylbilane + 4 H+
4 porphobilinogen + H2O → 4 ammonia + hydroxymethylbilane + 4 H+
Takes place in: cytosol
Catalysed by: HMBS (EC 2.5.1.61)
Where:
  hydroxymethylbilane = preuroporphyrinogen
Leads to: step 4

Reaction 4: hydroxymethylbilane → uroporphyrinogen-III + H2O
hydroxymethylbilane → uroporphyrinogen-III + H2O
Takes place in: cytosol
Catalysed by: UROS (EC 4.2.1.75)
Leads to: step 5

Reaction 5: uroporphyrinogen-III + 4 H+ → 4 CO2 + coproporphyrinogen III
uroporphyrinogen-III + 4 H+ → coproporphyrinogen III + 4 CO2
Takes place in: cytosol
Catalysed by: UPD (UROD) (EC 4.1.1.37)
Leads to: step 6

Reaction 6: coproporphyrinogen III + oxygen + 2 H+ → protoporphyrinogen IX + 2 CO2 + 2 H2O
coproporphyrinogen III + O2 + 2 H+ → protoporphyrinogen IX + 2 H2O + 2 CO2
Takes place in: cytosol
Catalysed by: COX (CPOX) [mitochondrion] (EC 1.3.3.3)
Leads to: step 7

Reaction 7: protoporphyrinogen IX + 3 oxygen → protoporphyrin IX + 3 hydrogen peroxide
protoporphyrinogen IX + 3 O2 → 3 hydrogen peroxide + protoporphyrin IX
Takes place in: cytosol
Catalysed by: PPO with cofactor FAD; inhibited by acifluorfen | PPO (PPOX) [mitochondrion] (EC 1.3.3.4)
Where:
  PPO = complex of 2 PPO (PPOX)
PMID: 8771201
Leads to: step 8

Reaction 8: protoporphyrin IX + Fe2+ → protoheme IX + 2 H+
protoporphyrin IX + Fe2+ → protoheme IX + 2 H+
Takes place in: cytosol
Catalysed by: Ferrochelatase, mitochondrial (FECH) [mitochondrion] (EC 4.99.1.1)

Genes (10): 5 aminolevulinic acid synthase erythroid specific mitochondrial precursor, ALAD, ALAS1, ALAS2, CPOX, FECH, HMBS, PPOX, UROD, UROS

Name of the pathway: heme biosynthesis II
HumanCyc (Pathway Commons 12) PWY-5920